dipalmitoyl-1-phosphatidyl-1D-myo-inositol 4-phosphate (cpd26613) in ModelSEED biochemistry

formula C41H77O16P2, charge -3, mass 890.0; SMILES CCCCCCCCCCCCCCCC(=O)OC[C@@H](COP(=O)([O-])O[C@H]1[C@H](O)[C@@H](O)[C@H](OP(=O)([O-])[O-])[C@@H](O)[C@H]1O)OC(=O)CCCCCCCCCCCCCCC; InChIKey UJVUMTUBMCYKBK-PHJSMNDQSA-K

MetaCyc CPD66-46

Formed in:
- H2O [inside] + ATP [inside] + dipalmitoyl-1-phosphatidyl-1D-myo-inositol 4-phosphate [inside] => ADP [inside] + Phosphate [inside] + H+ [inside] + dipalmitoyl-1-phosphatidyl-1D-myo-inositol 4-phosphate [outside] (rxn18351, EC 3.6.3.1)